DCHS1: pathway-derived functional interactions
Reactome functional interaction network. Organism: Homo sapiens.

DCHS1 is acted on by [catalysis, same complex, shared input] CTNNB1.
DCHS1 is acted on by [expression control] GATA2.
DCHS1 is functionally linked, without direction, to [same complex, shared input] ACTA1, ACTA2, ACTB, ACTBL2, ACTC1, ACTG1, ACTG2, CTNNA2.
DCHS1 is functionally linked, without direction, to [same complex] CTNNA1, CTNNA3, CTNNAL1.
DCHS1 is functionally linked, without direction, to [shared input] CDH1, CDH10, CDH11, CDH12, CDH13, CDH15, CDH16, CDH17, CDH18, CDH19, CDH20, CDH22, CDH23, CDH24, CDH3, CDH4, CDH5, CDH6, CDH7, CDH8, CDH9, CDHR1, CDHR2, CELSR1, CELSR2, CELSR3, FAT1, FAT2, PCDH1, PCDH10, PCDH11X, PCDH11Y, PCDH12, PCDH15, PCDH20, PCDH7, PCDH8, PCDH9, PCDHA1, PCDHA10, PCDHA11, PCDHA12, PCDHA13, PCDHA2, PCDHA3, PCDHA4, PCDHA5, PCDHA6, PCDHA7, PCDHA8, PCDHA9, PCDHAC1, PCDHAC2, PCDHB1, PCDHB10, PCDHB11, PCDHB12, PCDHB13, PCDHB14, PCDHB15, PCDHB16, PCDHB2, PCDHB3, PCDHB4, PCDHB5, PCDHB6, PCDHB7, PCDHB8, PCDHGA1, PCDHGA10, PCDHGA11, PCDHGA12, PCDHGA2, PCDHGA3, PCDHGA5, PCDHGA6, PCDHGA7, PCDHGA8, PCDHGB1, PCDHGB2, PCDHGB4, PCDHGB6, PCDHGB7, PCDHGC3, PCDHGC4, PCDHGC5.